NUP37 (nucleoporin 37kDa)
Signalling relations curated in SPIKE. Organism: Homo sapiens.

- Member of: Nup107 complex  (complex)